NNK1 (SGD:S000001654)
Organism: Saccharomyces cerevisiae S288C
Type: Gene Ontology causal activity model

Annotated activities:
- NNK1 acts in proteolysis [mutant phenotype: PMID 11595789]
- NNK1 has protein kinase activity [high throughput direct assay: PMID 16319894]
Other statements:
- NNK1 (located in cytoplasm) [direct assay: PMID 22289182]